Transcription factor: slbo (slow border cells)
Organism: Drosophila melanogaster
Source: DroID transcription factor to gene interactions

Targets from REDfly-18-JAN-11 (3):
FBgn0005592, slbo, Yp1
